An enzyme class
Reactions measured:
- H2O + N-Acetylglucosamine 6-sulfate <-> Sulfate + N-Acetylglucosamine

EC 3.1.6.14, N-acetylglucosamine-6-sulfatase (SABIO-RK enzyme)
Other names: N-acetyl-D-glucosamine-6-sulfate 6-sulfohydrolase; chondroitinsulfatase; O,N-disulfate O-sulfohydrolase; acetylglucosamine 6-sulfatase; N-acetylglucosamine 6-sulfate sulfatase; acetylglucosamine 6-sulfatase; 2-acetamido-2-deoxy-D-glucose 6-sulfate sulfatase
Class: Hydrolases > Acting on ester bonds > Sulfuric ester hydrolases